Curated chemical-gene interactions, Comparative Toxicogenomics Database (part 1 of 2)
Organism: Mus musculus

The compound results in increased expression of mRNA:
- Adamts4, Adamts5, Epas1, Mmp12, Mmp13, Mmp3 (PMID 22800716)
- Cat, Gclc, Gclm, Hmox1, Nfe2l2, Nqo1 (PMID 33508416)
- Cd40, Ciita, Gbp5, Pde4b, Ptgs2, Relb (PMID 36775139)
- Cdkn1a, Jak1, Jak2, Stat1, Stat2, Stat3 (PMID 22454431)
- Il1a, Il1b, Il6, Mmp9, Nos2, Tnf (PMID 21112371)
- Btg2, Marveld2, Mirt1, Rgs1, Rpl15-ps2 (PMID 39147216)
- Dcx, Eomes, Grin2a, Pax6, Reln (PMID 26314264)
- Atg14, Bax, Casp3, Sod1 (PMID 26138683)
- Atg3, Mir155, Rheb, Socs1 (PMID 32240701)
- Casp12, Ddit3, Hspa5 (PMID 34673134)
- Casp8, Trp53 (PMID 29432840)
- Il2 (PMID 8560498)
- Parp1 (PMID 28697680)

The compound results in increased expression of protein:
- Casp1, Gsdmd, Hmgb1, Il18, Nlrp3, Pycard, Tlr4 (PMID 39617286)
- Cd274, Hif1a, Ifng, Ldha, Ptgs2, Vegfa (PMID 36115646)
- Ern1, Hspa5, Il1b, Il6, Tnf (PMID 31170431)
- Atg5, Becn1, Gsk3b, Sqstm1 (PMID 35289972)
- B2m, Cst3, Nfe2l2 (PMID 33508416)
- Bax, Parp1, Trp53 (PMID 29432840)
- Atg3, Rheb (PMID 32240701)
- Ddit3, Mmp13 (PMID 34673134)
- Atg12 (PMID 26138683)
- Btg2 (PMID 39147216)
- Epas1 (PMID 22800716)
- Gip (PMID 29689362)
- Itgam (PMID 36775139)
- Tac1 (PMID 30336258)

The compound results in decreased expression of mRNA:
- Acan, Col10a1, Col1a1, Col2a1, Col9a1 (PMID 22800716)
- Chrna4, Chrnb2, Gria2, Kitl, Slc17a6 (PMID 26314264)
- Gclc, Gclm, Hmox1, Nfe2l2, Nqo1 (PMID 20854872)
- Cdk5, Flicr, Mlph, Serf2 (PMID 39147216)
- Ctnnb1, Myc, Runx2 (PMID 35289972)
- Il4, Mmp2, Nos3 (PMID 22960706)
- Cat, Gsr (PMID 19526462)
- Gpx1, Sod1 (PMID 27842451)
- Bcl2 (PMID 28697680)
- Bcl2l1 (PMID 29432840)
- Ccnd1 (PMID 22454431)
- Il10 (PMID 31170431)
- Sod2 (PMID 30091165)

The compound results in decreased expression of protein:
- Alpl, Bax, Bglap, Ctnnb1, Sp7, Wnt3a (PMID 35289972)
- Bcl2l1, Bid, Hmox1, Nfe2l2 (PMID 29432840)
- Cox4i1, Nrf1, Ppargc1a, Tfam (PMID 27363784)
- Col1a2, Runx2 (PMID 36402210)
- Ern2, Il10 (PMID 31170431)
- Bcl2 (PMID 33508416)
- Col2a1 (PMID 39966150)
- Kitl (PMID 26314264)

The compound results in increased activity of protein:
- Casp3, Casp8, Casp9 (PMID 29432840)
- Mmp2, Mmp9 (PMID 21112371)
- Bcl2 (PMID 35289972)
- Cat (PMID 19526462)
- Gpt (PMID 23929680)
- Mpo (PMID 22960706)

The compound results in increased phosphorylation of protein:
- Mapk1, Mapk8, Nfkbia (PMID 36775139)
- Akt1, Rela (PMID 39147216)
- Stat1, Stat3 (PMID 22454431)
- Eif2s1 (PMID 34673134)

The compound affects the expression of mRNA:
- Il10, Mmp9 (PMID 22960706)
- Timp1, Timp2 (PMID 21112371)
- Gsr (PMID 23929680)

The compound affects the expression of protein:
- Atg5, Becn1, Map1lc3b (PMID 36402210)

The compound results in decreased activity of protein:
- Cat, Gpx1, Sod1 (PMID 27842451)

The compound affects the secretion of protein:
- Il2, Il4, Il5 (PMID 8560498)

The compound results in increased cleavage of protein:
- Casp1, Gsdmd (PMID 39617286)

The compound results in increased expression of protein alternative form:
- Pyy (PMID 29689362)
- Xbp1 (PMID 31170431)

Interactions in context:
- BTG2 protein affects the reaction [the compound results in increased phosphorylation of AKT1 protein] (PMID 39147216)
- ATG3 protein affects the reaction [the compound results in increased expression of TNF mRNA] (PMID 32240701)
- ATG3 protein inhibits the reaction [the compound results in increased expression of IL1B mRNA] (PMID 32240701)
- ATG3 protein inhibits the reaction [the compound results in increased expression of IL6 mRNA] (PMID 32240701)
- MIR155 mRNA inhibits the reaction [the compound results in increased expression of ATG3 mRNA] (PMID 32240701)
- MIR155 mRNA inhibits the reaction [the compound results in increased expression of ATG3 protein] (PMID 32240701)
- 3-methyladenine affects the reaction [the compound affects the expression of ATG5 protein] (PMID 36402210)
- 3-methyladenine affects the reaction [the compound affects the expression of BECN1 protein] (PMID 36402210)
- BTG2 protein affects the reaction [the compound results in increased expression of IL1B mRNA] (PMID 39147216)
- BTG2 protein affects the reaction [the compound results in increased expression of IL6 mRNA] (PMID 39147216)
- BTG2 protein affects the reaction [the compound results in increased expression of TNF mRNA] (PMID 39147216)
- BTG2 protein affects the reaction [the compound results in increased phosphorylation of NFKBIA protein] (PMID 39147216)
- BTG2 protein affects the reaction [the compound results in increased phosphorylation of RELA protein] (PMID 39147216)
- Minocycline inhibits the reaction [the compound results in increased expression of BTG2 mRNA] (PMID 39147216)
- Minocycline inhibits the reaction [the compound results in increased expression of BTG2 protein] (PMID 39147216)
- belnacasan inhibits the reaction [the compound results in increased cleavage of CASP1 protein] (PMID 39617286)
- HMGB1 protein affects the reaction [the compound results in increased cleavage of CASP1 protein] (PMID 39617286)
- salubrinal inhibits the reaction [the compound results in increased expression of CASP12 mRNA] (PMID 34673134)
- Acetylcysteine inhibits the reaction [the compound results in increased activity of CASP3 protein] (PMID 29432840)
- brusatol promotes the reaction [the compound results in increased activity of CASP3 protein] (PMID 29432840)
- the compound results in increased expression of and results in increased activity of CASP3 protein (PMID 28697680)
- zinc protoporphyrin promotes the reaction [the compound results in increased activity of CASP3 protein] (PMID 29432840)
- Acetylcysteine inhibits the reaction [the compound results in increased activity of CASP8 protein] (PMID 29432840)
- Acetylcysteine inhibits the reaction [the compound results in increased activity of CASP9 protein] (PMID 29432840)
- brusatol promotes the reaction [the compound results in increased activity of CASP9 protein] (PMID 29432840)
- zinc protoporphyrin promotes the reaction [the compound results in increased activity of CASP9 protein] (PMID 29432840)
- the compound affects the expression of and affects the activity of CAT protein (PMID 23929680)
- [the compound co-treated with CGA protein] results in decreased activity of CYP11A1 protein (PMID 25962641)
- [the compound co-treated with CGA protein] results in decreased activity of CYP17A1 protein (PMID 25962641)
- [the compound co-treated with CGA protein] results in decreased activity of STAR protein (PMID 25962641)
- [the compound co-treated with CGA protein] results in decreased expression of CYP11A1 mRNA (PMID 25962641)
- [the compound co-treated with CGA protein] results in decreased expression of STAR mRNA (PMID 25962641)
- 3-methyladenine promotes the reaction [the compound results in decreased expression of COL1A2 protein] (PMID 36402210)
- MLKL protein affects the reaction [the compound results in decreased expression of COL2A1 protein] (PMID 39966150)
- 6-hydroxy-2,5,7,8-tetramethylchroman-2-carboxylic acid inhibits the reaction [the compound results in decreased expression of COX4I1 protein] (PMID 27363784)
- 3-methyladenine promotes the reaction [the compound results in decreased expression of CTNNB1 protein] (PMID 36402210)
- salubrinal inhibits the reaction [the compound results in increased expression of DDIT3 mRNA] (PMID 34673134)
- salubrinal inhibits the reaction [the compound results in increased expression of DDIT3 protein] (PMID 34673134)
- salubrinal promotes the reaction [the compound results in increased phosphorylation of EIF2S1 protein] (PMID 34673134)
- BAY 11-7085 inhibits the reaction [the compound results in increased expression of EPAS1 mRNA] (PMID 22800716)
- BAY 11-7085 inhibits the reaction [the compound results in increased expression of EPAS1 protein] (PMID 22800716)
- the compound results in increased expression of and results in increased secretion of GIP protein (PMID 28666375)
- belnacasan inhibits the reaction [the compound results in increased cleavage of GSDMD protein] (PMID 39617286)
- Dimethyl Fumarate inhibits the reaction [the compound results in increased cleavage of GSDMD protein] (PMID 39617286)
- HMGB1 protein affects the reaction [the compound results in increased cleavage of GSDMD protein] (PMID 39617286)
- 3-methyladenine promotes the reaction [the compound results in increased expression of GSK3B protein] (PMID 36402210)
- the compound affects the expression of and affects the activity of GSR protein (PMID 23929680)
- belnacasan inhibits the reaction [the compound results in increased expression of HMGB1 protein] (PMID 39617286)
- Dimethyl Fumarate inhibits the reaction [the compound results in increased expression of HMGB1 protein] (PMID 39617286)
- HMGB1 protein affects the reaction [the compound results in increased expression of NLRP3 protein] (PMID 39617286)
- HMGB1 protein affects the reaction [the compound results in increased expression of PYCARD protein] (PMID 39617286)
- salubrinal inhibits the reaction [the compound results in increased expression of HSPA5 mRNA] (PMID 34673134)
- salubrinal inhibits the reaction [the compound results in increased expression of HSPA5 protein] (PMID 34673134)
- the compound results in increased degradation of and results in decreased expression of HSPA5 protein (PMID 19336499)
- belnacasan inhibits the reaction [the compound results in increased expression of IL18 protein] (PMID 39617286)
- Dimethyl Fumarate inhibits the reaction [the compound results in increased expression of IL18 protein] (PMID 39617286)
- 2-(2-amino-3-methoxyphenyl)-4H-1-benzopyran-4-one inhibits the reaction [the compound results in increased expression of IL1B mRNA] (PMID 36775139)
- 2-(4-morpholinyl)-8-phenyl-4H-1-benzopyran-4-one inhibits the reaction [the compound results in increased expression of IL1B mRNA] (PMID 39147216)
- alpha-cyano-(3,4-dihydroxy)-N-benzylcinnamide inhibits the reaction [the compound results in increased expression of IL1B mRNA] (PMID 22454431)
- belnacasan inhibits the reaction [the compound results in increased cleavage of IL1B protein] (PMID 39617286)
- Dimethyl Fumarate inhibits the reaction [the compound results in increased cleavage of IL1B protein] (PMID 39617286)
- Minocycline inhibits the reaction [the compound results in increased expression of IL1B mRNA] (PMID 36775139, 39147216)
- MIR155 mRNA promotes the reaction [the compound results in increased expression of IL1B mRNA] (PMID 32240701)
- pyrazolanthrone inhibits the reaction [the compound results in increased expression of IL1B mRNA] (PMID 36775139)
- pyrrolidine dithiocarbamic acid inhibits the reaction [the compound results in increased expression of IL1B mRNA] (PMID 36775139)
- RHEB protein promotes the reaction [the compound results in increased expression of IL1B mRNA] (PMID 32240701)
- stattic inhibits the reaction [the compound results in increased expression of IL1B mRNA] (PMID 22454431)
- the compound results in increased expression of and results in increased cleavage of IL1B protein (PMID 39617286)
- 2-(2-amino-3-methoxyphenyl)-4H-1-benzopyran-4-one inhibits the reaction [the compound results in increased expression of IL6 mRNA] (PMID 36775139)
- 2-(4-morpholinyl)-8-phenyl-4H-1-benzopyran-4-one inhibits the reaction [the compound results in increased expression of IL6 mRNA] (PMID 39147216)
- alpha-cyano-(3,4-dihydroxy)-N-benzylcinnamide inhibits the reaction [the compound results in increased expression of IL6 mRNA] (PMID 22454431)
- Minocycline inhibits the reaction [the compound results in increased expression of IL6 mRNA] (PMID 36775139, 39147216)
- MIR155 mRNA affects the reaction [the compound results in increased expression of IL6 mRNA] (PMID 32240701)
- pyrazolanthrone inhibits the reaction [the compound results in increased expression of IL6 mRNA] (PMID 36775139)
- pyrrolidine dithiocarbamic acid inhibits the reaction [the compound results in increased expression of IL6 mRNA] (PMID 36775139)
- RHEB protein promotes the reaction [the compound results in increased expression of IL6 mRNA] (PMID 32240701)
- stattic inhibits the reaction [the compound results in increased expression of IL6 mRNA] (PMID 22454431)
- Minocycline inhibits the reaction [the compound results in increased expression of ITGAM protein] (PMID 36775139, 39147216)
- alpha-cyano-(3,4-dihydroxy)-N-benzylcinnamide inhibits the reaction [the compound results in increased expression of JAK2 mRNA] (PMID 22454431)
- stattic inhibits the reaction [the compound results in increased expression of JAK2 mRNA] (PMID 22454431)
- 3-methyladenine affects the reaction [the compound affects the expression of MAP1LC3B protein] (PMID 36402210)
- MIR155 mRNA inhibits the reaction [the compound results in increased expression of RHEB mRNA] (PMID 32240701)
- MIR155 mRNA inhibits the reaction [the compound results in increased expression of RHEB protein] (PMID 32240701)
- MIR155 mRNA inhibits the reaction [the compound results in increased expression of SOCS1 mRNA] (PMID 32240701)
- MIR155 mRNA promotes the reaction [the compound results in increased expression of TNF mRNA] (PMID 32240701)
- MLKL protein affects the reaction [the compound results in increased expression of MLKL protein] (PMID 39966150)
- MLKL protein affects the susceptibility to the compound (PMID 39966150)
- [salubrinal co-treated with the compound] results in increased expression of MMP13 mRNA (PMID 34673134)
- salubrinal inhibits the reaction [the compound results in increased expression of MMP13 protein] (PMID 34673134)
- the compound results in increased expression of and results in increased activity of MMP9 protein (PMID 22960706)
- 2-(4-morpholinyl)-8-phenyl-4H-1-benzopyran-4-one inhibits the reaction [the compound results in increased phosphorylation of NFKBIA protein] (PMID 39147216)
- BAY 11-7085 inhibits the reaction [the compound results in decreased expression of and results in increased degradation of NFKBIA protein] (PMID 22800716)
- the compound results in increased degradation of and results in decreased expression of NFKBIA protein (PMID 22800716)
- 6-hydroxy-2,5,7,8-tetramethylchroman-2-carboxylic acid inhibits the reaction [the compound results in decreased expression of NRF1 protein] (PMID 27363784)
- 6-hydroxy-2,5,7,8-tetramethylchroman-2-carboxylic acid inhibits the reaction [the compound results in decreased expression of PPARGC1A protein] (PMID 27363784)
- 2-(2-amino-3-methoxyphenyl)-4H-1-benzopyran-4-one inhibits the reaction [the compound results in increased expression of PTGS2 mRNA] (PMID 36775139)
- Minocycline inhibits the reaction [the compound results in increased expression of PTGS2 mRNA] (PMID 36775139)
- Minocycline inhibits the reaction [the compound results in increased expression of PTGS2 protein] (PMID 36775139)
- pyrazolanthrone inhibits the reaction [the compound results in increased expression of PTGS2 mRNA] (PMID 36775139)
- pyrrolidine dithiocarbamic acid inhibits the reaction [the compound results in increased expression of PTGS2 mRNA] (PMID 36775139)
- 2-(4-morpholinyl)-8-phenyl-4H-1-benzopyran-4-one inhibits the reaction [the compound results in increased phosphorylation of RELA protein] (PMID 39147216)
- RHEB protein promotes the reaction [the compound results in increased expression of TNF mRNA] (PMID 32240701)
- 3-methyladenine promotes the reaction [the compound results in decreased expression of RUNX2 protein] (PMID 36402210)
- 3-methyladenine promotes the reaction [the compound results in decreased expression of SP7 protein] (PMID 36402210)
- alpha-cyano-(3,4-dihydroxy)-N-benzylcinnamide inhibits the reaction [the compound results in increased expression of STAT1 mRNA] (PMID 22454431)

Compound: T-2 Toxin (MeSH D013605)
